Molecular mechanism and function of CD40/CD40L engagement in the immune system
Molecular mechanism and function of CD40/CD40L engagement in the immune system. Raul Elgueta, et al. Immunol Rev. ;229(1):10.1111/j.1600-065X.2009.00782.x. PMC3826168, Fig. 2

Under non-stimulation, TRAF2 and TRAF3 form a complex with cellular inhibitor of apoptosis 1 and 2 (cIAP1 and cIAP2) and NFκB-inducing kinase (NIK). cIAP1/2 degrades NIK, ablating the non-canonical NFκB pathway (, ). After CD40/CD40L engagement, the complex is destabilized, permitting the release of NIK from the complex inducing the non-canonical NFκB signaling. Furthermore, it induced the recruitment of TRAF2 and TRAF3 to CD40 tail and the degradation of TRAF3 by cIAP1/2 proteins.

Automatic matches of the figure's words to Homo sapiens gene names (unchecked): CD40, TRAF2, TRAF3
